Enzyme: monacolin L hydroxylase
EC 1.14.14.125
Class: Oxidoreductases > Acting on paired donors, with incorporation or reduction of molecular oxygen > With reduced flavin or flavoprotein as one donor, and incorporation of one atom of oxygen into the other donor
Systematic name: monacolin L acid,[reduced NADPH---hemoprotein reductase]:oxygen oxidoreductase (8-hydroxylating)
Also called: LovA (ambiguous)

[Reaction]
- monacolin L acid + O2 + [reduced NADPH---hemoprotein reductase] = monacolin J acid + [oxidized NADPH---hemoprotein reductase] + H2O

[Reactions in KEGG]
- Monacolin L acid + Oxygen + [Reduced NADPH---hemoprotein reductase] <=> Monacolin J acid + [Oxidized NADPH---hemoprotein reductase] + H2O (R10794)

[Substrates]
- monacolin L acid; O2; [reduced NADPH---hemoprotein reductase]

[Products]
- monacolin J acid; [oxidized NADPH---hemoprotein reductase]; H2O

[Pathways]
- Biosynthesis of various other secondary metabolites (map00997)
- Metabolic pathways (map01100)
- Biosynthesis of secondary metabolites (map01110)

[Comment]
- A cytochrome P-450 (heme-thiolate) protein. The enzyme from fungi also catalyses the reaction of EC 1.14.14.124, dihydromonacolin L hydroxylase.

[Orthologs]
- dihydromonacolin L/monacolin L hydroxylase (LOVA, CYP68R1, K20980)

[History]
- EC 1.14.14.125 created 2014 as EC 1.14.13.198, transferred 2018 to EC 1.14.14.125

[References]
- Barriuso J et al. Double oxidation of the cyclic nonaketide dihydromonacolin L to monacolin J by a single cytochrome P450 monooxygenase, LovA. J Am Chem Soc 133:8078-81 (2011) PMID:21495633
